Pathway figure: Scheme of DNA damage directly and indirectly caused by UV and network of mechanisms involved in their repair
Paper: The Dark Side of UV-Induced DNA Lesion Repair. Wojciech Strzałka, et al. Genes (Basel). 2020 Dec;11(12):1450. PMC7761550, F1

Caption: A scheme of DNA damage directly and indirectly caused by UV and network of mechanisms involved in their repair. UV irradiation causes formation of pyrimidine dimers (a) that can be repaired either by photoreactivation under UV-A/blue light (b) or NER (nucleotide excision repair) (c). Alternatively, pyrimidine dimers can be bypassed during replication by TLS (translesion synthesis) (d), which leads to production of mismatched bases (e). Mismatches are repaired by MMR (mismatch repair) (f). UV-induced oxidative stress may lead to formation of 8-oxo-dG (g) that are repaired via BER (base excision repair) (h). UV may also indirectly cause formation of single strand breaks (i) repaired by proteins involved in BER pathway (j) and double strand breaks (k), that may be repaired by HR (homologous recombination) (l) or NHEJ (non-homologous end joining) (m). Black arrows represent the mechanisms of dark repair, while photoreactivation is marked in blue.
